Organism: Calonarius odorifer (Mushroom) (Cortinarius odorifer)

Member: atrochrysone 6-O-methyltransferase, gene OMT1, UniProt P0DYB5, EC 2.1.1.404
  (3R)-atrochrysone + S-adenosyl-L-methionine => (R)-torosachrysone + S-adenosyl-L-homocysteine + H(+) [RHEA:84787] PMID:38963262
  Evidence for the pathway: experimental (PMID:38963262)
Member: Atrochrysone carboxylic acid synthase PKS1, UniProt P9WES1, EC 2.3.1.-
  holo-[ACP] + 8 malonyl-CoA + 8 H(+) => (3R)-atrochrysone 2-carbonyl-[ACP] + 8 CO2 + 8 CoA + 2 H2O [RHEA:64232] PMID:35218274
  Evidence for the pathway: experimental (PMID:35218274)
Member: Atrochrysone carboxylic acid synthase PKS4, UniProt P9WES2, EC 2.3.1.-
  holo-[ACP] + 8 malonyl-CoA + 8 H(+) => (3R)-atrochrysone 2-carbonyl-[ACP] + 8 CO2 + 8 CoA + 2 H2O [RHEA:64232] PMID:35218274
  Evidence for the pathway: experimental (PMID:35218274)
Member: Unspecific peroxygenase, gene UPO1, UniProt P0DYC0, EC 1.11.2.7
  2 (R)-torosachrysone + H2O2 => phlegmacin + 2 H2O + H(+) [RHEA:84483] PMID:38963262
  Cofactors: heme b
  Evidence for the pathway: experimental (PMID:38963262)

Pathway: Secondary metabolite biosynthesis in Calonarius odorifer (Mushroom) (Cortinarius odorifer).
